Relations of Homo sapiens dolichyl phosphate in HumanCyc, through Pathway Commons
Pathway Commons derived these pairs by rule from the database's reactions. Any PMIDs belong to those reactions, and may not test the pair.

dolichyl phosphate is produced from alpha-D-Glc-(1->3)-alpha-D-Glc-(1->3)-alpha-D-Man-(1->2)-alpha-D-Man-(1->2)-alpha-D-Man-(1->3)-[alpha-D-Man-(1->2)-alpha-D-Man-(1->3)-[alpha-D-Man-(1->2)-alpha-D-Man-(1->6)]-alpha-D-Man-(1->6)]-beta-D-Man-(1->4)-beta-D-GlcNAc-(1->4)-D-GlcNAc(PP-Dol)(2-); alpha-D-Man-(1->2)-alpha-D-Man-(1->2)-alpha-D-Man-(1->3)-[alpha-D-Man-(1->2)-alpha-D-Man-(1->3)-[alpha-D-Man-(1->2)-alpha-D-Man-(1->6)]-alpha-D-Man-(1->6)]-beta-D-Man-(1->4)-beta-D-GlcNAc-(1->4)-D-GlcNAc(PP-Dol)(2-); dolichyl D-mannosyl phosphate; dolichyl beta-D-glucosyl phosphate(1-); dolichyl diphosphate.
dolichyl phosphate is used to produce N-acetyl-D-glucosaminyldiphosphodolichol; UDP(3-); dolichyl D-mannosyl phosphate; dolichyl beta-D-glucosyl phosphate(1-); uridine 5'-monophosphate(2-).
dolichyl phosphate reacts with GDP-alpha-D-mannose(2-); UDP-N-acetyl-alpha-D-glucosamine(2-); UDP-alpha-D-glucose(2-).